Possible Homo sapiens genes, matched automatically to the figure's text: IL6, STAT3, MTOR

Caption: JAK/STAT signalling pathway and cross talk with EGFR and IL6 pathways
Paper: A Novel Jak1 Gene Mutation in Invasive Breast Carcinoma. Paras Kumar, et al. J Cell Mol Med. 2025 Oct;29(20). PMC12554786, F2
Pathway figure: Novel Jak1 Gene Mutation in Invasive Breast Carcinoma
